PD168393
Rattus norvegicus, Comparative Toxicogenomics Database, MeSH C509204

Interactions in context:
- PD168393 inhibits the reaction [AGT protein promotes the reaction [SP1 protein binds to TGFB1 promoter]] (PMID 25398788)
- PD168393 inhibits the reaction [AGT protein results in increased expression of SP1 mRNA] (PMID 25398788)
- PD168393 inhibits the reaction [AGT protein results in increased phosphorylation of AKT1 protein] (PMID 25398788)
- PD168393 inhibits the reaction [AGT protein results in increased phosphorylation of EGFR protein] (PMID 25398788)
- PD168393 inhibits the reaction [Glucose results in increased activity of and results in increased cleavage of SREBF1 protein] (PMID 22031849)
